A drug

Properties
Formula: C23H29ClFN3O4. H2O
Exact mass: 483.1936
Mol weight: 483.9607

Efficacy
Prokinetic, Serotonin receptor agonist

Targets
HTR4
HTR3A
HTR2A

Pathways of the targets
Calcium signaling pathway (hsa04020)
Neuroactive ligand-receptor interaction (hsa04080)
Serotonergic synapse (hsa04726)

Metabolism
Enzyme: CYP3A

Interactions
Drug interaction

Class
Gastrointestinal agent
DG01763  Propulsive
Metabolizing enzyme substrate
DG01633  CYP3A/CYP3A4 substrate

Name of this drug: Cisapride (JAN)
KEGG drug D02092
Also called: Cisapride monohydrate; Propulsid (TN)

Classification
Anatomical Therapeutic Chemical (ATC) classification > A ALIMENTARY TRACT AND METABOLISM > A03 DRUGS FOR FUNCTIONAL GASTROINTESTINAL DISORDERS > A03F PROPULSIVES > A03FA Propulsives > A03FA02 Cisapride
Drug groups > Gastrointestinal agent > DG01763  Propulsive > DG00056  Cisapride
Drug groups > Metabolizing enzyme substrate > DG01633  CYP3A/CYP3A4 substrate > DG00056  Cisapride
Target-based classification of drugs > G Protein-coupled receptors > Rhodopsin family > Serotonin > HTR2A
Target-based classification of drugs > G Protein-coupled receptors > Rhodopsin family > Serotonin > HTR4
Target-based classification of drugs > Ion channels > Ligand-gated ion channels > Serotonin > HTR3A
Drug metabolizing enzymes and transporters [br08309.html] > Drug metabolizing enzymes

Comment
Benzamide derivative
ATC code: A03FA02
Chemical structure group: DG00056

Cross-references
CAS: 260779-88-2
PubChem: 7849153
LigandBox: D02092
